Relations of Homo sapiens 3,3',5-triiodo-L-thyronine sulfate in Recon X, through Pathway Commons
The pairs below are inferred automatically from reactions and complexes. Any citations are for those, not for the pair itself.

3,3',5-triiodo-L-thyronine sulfate is produced from 3'-phosphonato-5'-adenylyl sulfate(4-) [PMID 8126143, 9463486, 10199779, 10512730, 11077054, 11535246 and 3 more]; 3,3',5-triiodo-L-thyronine [PMID 11535246, 15293241].